RHEA:21020: chorismate synthase (part 2 of 3)

Enzyme classification: EC 4.2.3.5, chorismate synthase
Equation: 5-O-(1-carboxyvinyl)-3-phosphoshikimate = chorismate + phosphate
Left side:
- 5-O-(1-carboxyvinyl)-3-phosphoshikimate [5-O-(1-carboxylatovinyl)-3-phosphonatoshikimate]: CHEBI:57701; formula C10H9O10P, charge -4; SMILES C=C(O[C@@H]1CC(C(=O)[O-])=C[C@@H](OP(=O)([O-])[O-])[C@H]1O)C(=O)[O-]
Right side:
- chorismate [chorismate(2−)]: CHEBI:29748; formula C10H8O6, charge -2; SMILES C=C(O[C@@H]1C=C(C(=O)[O-])C=C[C@H]1O)C(=O)[O-]
- phosphate [hydrogenphosphate]: CHEBI:43474; formula HO4P, charge -2; SMILES O=P([O-])([O-])O
Reaction SMILES (left to right): C=C(O[C@@H]1CC(C(=O)[O-])=C[C@@H](OP(=O)([O-])[O-])[C@H]1O)C(=O)[O-]>>C=C(O[C@@H]1C=C(C(=O)[O-])C=C[C@H]1O)C(=O)[O-].O=P([O-])([O-])O
Status: approved, chemically balanced.
Gene Ontology function: GO:0004107 chorismate synthase activity
Cross-references: EcoCyc CHORISMATE-SYNTHASE-RXN; MetaCyc CHORISMATE-SYNTHASE-RXN; KEGG R01714

- Escherichia coli (strain UTI89 / UPEC): aroC, Chorismate synthase (Q1R983; by sequence model)
- Escherichia coli O127:H6 (strain E2348/69 / EPEC): aroC, Chorismate synthase (B7UFY7; by sequence model)
- Escherichia coli O139:H28 (strain E24377A / ETEC): aroC, Chorismate synthase (A7ZPE5; by sequence model)
- Escherichia coli O157:H7: aroC, Chorismate synthase (P63610; by sequence model)
- Escherichia coli O157:H7 (strain EC4115 / EHEC): aroC, Chorismate synthase (B5YXX0; by sequence model)
- Escherichia coli O17:K52:H18 (strain UMN026 / ExPEC): aroC, Chorismate synthase (B7N5U1; by sequence model)
- Escherichia coli O1:K1 / APEC: aroC, Chorismate synthase (A1ADH8; by sequence model)
- Escherichia coli O45:K1 (strain S88 / ExPEC): aroC, Chorismate synthase (B7MG93; by sequence model)
- Escherichia coli O6:H1 (strain CFT073 / ATCC 700928 / UPEC): aroC, Chorismate synthase (P63609; by sequence model)
- Escherichia coli O6:K15:H31 (strain 536 / UPEC): aroC, Chorismate synthase (Q0TFB7; by sequence model)
- Escherichia coli O7:K1 (strain IAI39 / ExPEC): aroC, Chorismate synthase (B7NP10; by sequence model)
- Escherichia coli O8 (strain IAI1): aroC, Chorismate synthase (B7M6L0; by sequence model)
- Escherichia coli O81 (strain ED1a): aroC, Chorismate synthase (B7MY06; by sequence model)
- Escherichia coli O9:H4 (strain HS): aroC, Chorismate synthase (A8A2J9; by sequence model)
- Escherichia fergusonii (strain ATCC 35469 / DSM 13698 / CCUG 18766 / IAM 14443 / JCM 21226 / LMG 7866 / NBRC 102419 / NCTC 12128 / CDC 0568-73): aroC, Chorismate synthase (B7LLE1; by sequence model)
- Exiguobacterium artemiae (strain DSM 17290 / CCUG 55495 / CIP 109462 / JCM 13490 / 255-15) (Exiguobacterium sibiricum): aroC, Chorismate synthase (B1YI20; by sequence model)
- Exiguobacterium sp. (strain ATCC BAA-1283 / AT1b): aroC, Chorismate synthase (C4L6N3; by sequence model)
- Flavobacterium johnsoniae (strain ATCC 17061 / DSM 2064 / JCM 8514 / BCRC 14874 / CCUG 350202 / NBRC 14942 / NCIMB 11054 / UW101) (Cytophaga johnsonae): aroC, Chorismate synthase (A5FB38; by sequence model)
- Flavobacterium psychrophilum (strain ATCC 49511 / DSM 21280 / CIP 103535 / JIP02/86): aroC, Chorismate synthase (A6GXP5; by sequence model)
- Francisella tularensis subsp. holarctica (strain FTNF002-00 / FTA): aroC, Chorismate synthase (A7NA74; by sequence model)
- Francisella tularensis subsp. holarctica (strain LVS): aroC, Chorismate synthase (Q2A549; by sequence model)
- Francisella tularensis subsp. holarctica (strain OSU18): aroC, Chorismate synthase (Q0BNG4; by sequence model)
- Francisella tularensis subsp. mediasiatica (strain FSC147): aroC, Chorismate synthase (B2SF54; by sequence model)
- Francisella tularensis subsp. novicida (strain ATCC 15482 / CCUG 33449 / U112): aroC, Chorismate synthase (A0Q4Z0; by sequence model)
- Francisella tularensis subsp. tularensis (strain FSC 198): aroC, Chorismate synthase (Q14HW8; by sequence model)
- Francisella tularensis subsp. tularensis (strain SCHU S4 / Schu 4): aroC, Chorismate synthase (Q5NGG6; by sequence model)
- Francisella tularensis subsp. tularensis (strain WY96-3418): aroC, Chorismate synthase (A4IYS7; by sequence model)
- Frankia alni (strain DSM 45986 / CECT 9034 / ACN14a): aroC, Chorismate synthase (Q0RF70; by sequence model)
- Frankia casuarinae (strain DSM 45818 / CECT 9043 / HFP020203 / CcI3): aroC, Chorismate synthase (Q2J826; by sequence model)
- Geobacillus kaustophilus (strain HTA426): aroC, Chorismate synthase (Q5KXU4; by sequence model)
- Geobacillus sp. (strain WCH70): aroC, Chorismate synthase (C5D3E1; by sequence model)
- Geobacillus thermodenitrificans (strain NG80-2): aroC, Chorismate synthase (A4IQ89; by sequence model)
- Geobacter metallireducens (strain ATCC 53774 / DSM 7210 / GS-15): aroC, Chorismate synthase (Q39X06; by sequence model)
- Geobacter sulfurreducens (strain ATCC 51573 / DSM 12127 / PCA): aroC, Chorismate synthase (Q74BL4; by sequence model)
- Geotalea daltonii (strain DSM 22248 / JCM 15807 / FRC-32) (Geobacter daltonii): aroC, Chorismate synthase (B9M3I5; by sequence model)
- Geotalea uraniireducens (strain Rf4) (Geobacter uraniireducens): aroC, Chorismate synthase (A5GF03; by sequence model)
- Gillisella ampelina (strain ATCC BAA-846 / DSM 112012 / S4) (Agrobacterium vitis): aroC, Chorismate synthase (B9JSM6; by sequence model)
- Glaesserella parasuis serovar 5 (strain SH0165) (Haemophilus parasuis): aroC, Chorismate synthase (B8F415; by sequence model)
- Gloeobacter violaceus (strain ATCC 29082 / PCC 7421): aroC, Chorismate synthase (Q7NFY1; by sequence model)
- Gloeothece citriformis (strain PCC 7424) (Cyanothece sp. (strain PCC 7424)): aroC, Chorismate synthase (B7KIU0; by sequence model)
- Gluconacetobacter diazotrophicus (strain ATCC 49037 / DSM 5601 / CCUG 37298 / CIP 103539 / LMG 7603 / PAl5): aroC, Chorismate synthase (A9H0U2; by sequence model)
- Gluconobacter oxydans (strain 621H) (Gluconobacter suboxydans): aroC, Chorismate synthase (Q5FPG9; by sequence model)
- Granulibacter bethesdensis (strain ATCC BAA-1260 / CGDNIH1): aroC, Chorismate synthase (Q0BVN0; by sequence model)
- Haemophilus ducreyi (strain 35000HP / ATCC 700724): aroC, Chorismate synthase (Q7VLX2; by sequence model)
- Haemophilus influenzae (strain 86-028NP): aroC, Chorismate synthase (Q4QNZ4; by sequence model)
- Haemophilus influenzae (strain ATCC 51907 / DSM 11121 / KW20 / Rd): aroC, Chorismate synthase (P43875; by sequence model)
- Haemophilus influenzae (strain PittEE): aroC, Chorismate synthase (A5UAV8; by sequence model)
- Haemophilus influenzae (strain PittGG): aroC, Chorismate synthase (A5UFZ9; by sequence model)
- Hahella chejuensis (strain KCTC 2396): aroC, Chorismate synthase (Q2SJE4; by sequence model)
- Halalkalibacterium halodurans (strain ATCC BAA-125 / DSM 18197 / FERM 7344 / JCM 9153 / C-125) (Bacillus halodurans): aroC, Chorismate synthase (Q9KCB7; by sequence model)
- Haloarcula marismortui (strain ATCC 43049 / DSM 3752 / JCM 8966 / VKM B-1809) (Halobacterium marismortui): aroC, Chorismate synthase (Q5V5K5; by sequence model)
- Halobacterium salinarum (strain ATCC 700922 / JCM 11081 / NRC-1) (Halobacterium halobium): aroC, Chorismate synthase (Q9HQC2; by sequence model)
- Halomicrobium mukohataei (strain ATCC 700874 / DSM 12286 / JCM 9738 / NCIMB 13541) (Haloarcula mukohataei): aroC, Chorismate synthase (C7NZH8; by sequence model)
- Haloquadratum walsbyi (strain DSM 16790 / HBSQ001): aroC, Chorismate synthase (Q18F10; by sequence model)
- Halorhodospira halophila (strain DSM 244 / SL1) (Ectothiorhodospira halophila (strain DSM 244 / SL1)): aroC, Chorismate synthase (A1WY16; by sequence model)
- Halorubrum lacusprofundi (strain ATCC 49239 / DSM 5036 / JCM 8891 / ACAM 34): aroC, Chorismate synthase (B9LMX0; by sequence model)
- Hamiltonella defensa subsp. Acyrthosiphon pisum (strain 5AT): aroC, Chorismate synthase (C4K3S0; by sequence model)
- Helicobacter acinonychis (strain Sheeba): aroC, Chorismate synthase (Q17XJ5; by sequence model)
- Helicobacter hepaticus (strain ATCC 51449 / 3B1): aroC, Chorismate synthase (Q7VIA8; by sequence model)
- Helicobacter pylori (strain ATCC 700392 / 26695) (Campylobacter pylori): aroC, Chorismate synthase (P56122; by sequence model)
- Helicobacter pylori (strain DSM 105292 / G27): aroC, Chorismate synthase (B5Z736; by sequence model)
- Helicobacter pylori (strain HPAG1): aroC, Chorismate synthase (Q1CTK7; by sequence model)
- Helicobacter pylori (strain J99 / ATCC 700824) (Campylobacter pylori J99): aroC, Chorismate synthase (Q9ZLH1; by sequence model)
- Helicobacter pylori (strain P12): aroC, Chorismate synthase (B6JLQ1; by sequence model)
- Helicobacter pylori (strain Shi470): aroC, Chorismate synthase (B2UTG3; by sequence model)
- Herminiimonas arsenicoxydans: aroC, Chorismate synthase (A4G4F3; by sequence model)
- Herpetosiphon aurantiacus (strain ATCC 23779 / DSM 785 / 114-95): aroC, Chorismate synthase (A9AWF4; by sequence model)
- Histophilus somni (strain 129Pt) (Haemophilus somnus): aroC, Chorismate synthase (Q0I3U1; by sequence model)
- Histophilus somni (strain 2336) (Haemophilus somnus): aroC, Chorismate synthase (B0UWQ4; by sequence model)
- Hydrogenovibrio crunogenus (strain DSM 25203 / XCL-2) (Thiomicrospira crunogena): aroC, Chorismate synthase (Q31FE3; by sequence model)
- Hyphomonas neptunium (strain ATCC 15444): aroC, Chorismate synthase (Q0C3Z3; by sequence model)
- Idiomarina loihiensis (strain ATCC BAA-735 / DSM 15497 / L2-TR): aroC, Chorismate synthase (Q5QW40; by sequence model)
- Ignicoccus hospitalis (strain KIN4/I / DSM 18386 / JCM 14125): aroC, Chorismate synthase (A8A9W1; by sequence model)
- Jannaschia sp. (strain CCS1): aroC, Chorismate synthase (Q28VL4; by sequence model)
- Janthinobacterium sp. (strain Marseille) (Minibacterium massiliensis): aroC, Chorismate synthase (A6T017; by sequence model)
- Karelsulcia muelleri (strain GWSS) (Sulcia muelleri): aroC, Chorismate synthase (A8Z5Z2; by sequence model)
- Klebsiella pneumoniae subsp. pneumoniae (strain ATCC 700721 / MGH 78578): aroC, Chorismate synthase (A6TC15; by sequence model)
- Klebsiella variicola (strain 342) (Klebsiella pneumoniae): aroC, Chorismate synthase (B5XVW6; by sequence model)
- Kocuria rhizophila (strain ATCC 9341 / DSM 348 / NBRC 103217 / DC2201): aroC, Chorismate synthase (B2GI97; by sequence model)
- Korarchaeum cryptofilum (strain OPF8): aroC, Chorismate synthase (B1L5G9; by sequence model)
- Koribacter versatilis (strain Ellin345): aroC, Chorismate synthase (Q1IIL2; by sequence model)
- Lachnoclostridium phytofermentans (strain ATCC 700394 / DSM 18823 / ISDg) (Clostridium phytofermentans): aroC, Chorismate synthase (A9KQX0; by sequence model)
- Lachnospira eligens (strain ATCC 27750 / DSM 3376 / VPI C15-48 / C15-B4) (Eubacterium eligens): aroC, Chorismate synthase (C4Z562; by sequence model)
- Lactiplantibacillus plantarum (strain ATCC BAA-793 / NCIMB 8826 / WCFS1) (Lactobacillus plantarum): aroC, Chorismate synthase (Q88VL0; by sequence model)
- Lactococcus lactis subsp. cremoris (strain MG1363): aroC, Chorismate synthase (A2RMH2; by sequence model)
- Lactococcus lactis subsp. cremoris (strain SK11): aroC, Chorismate synthase (Q02XC2; by sequence model)
- Lactococcus lactis subsp. lactis (strain IL1403) (Streptococcus lactis): aroC, Chorismate synthase (Q9CET2; by sequence model)
- Lancefieldella parvula (strain ATCC 33793 / DSM 20469 / CCUG 32760 / JCM 10300 / KCTC 3663 / VPI 0546 / 1246) (Atopobium parvulum): aroC, Chorismate synthase (C8WAF3; by sequence model)
- Laribacter hongkongensis (strain HLHK9): aroC, Chorismate synthase (C1DBU8; by sequence model)
- Legionella pneumophila (strain Corby): aroC, Chorismate synthase (A5IEA1; by sequence model)
- Legionella pneumophila (strain Lens): aroC, Chorismate synthase (Q5WUE6; by sequence model)
- Legionella pneumophila (strain Paris): aroC, Chorismate synthase (Q5X2Y6; by sequence model)
- Legionella pneumophila subsp. pneumophila (strain Philadelphia 1 / ATCC 33152 / DSM 7513): aroC, Chorismate synthase (Q5ZT62; by sequence model)
- Leifsonia xyli subsp. xyli (strain CTCB07): aroC, Chorismate synthase (Q6AF97; by sequence model)
- Leptospira biflexa serovar Patoc (strain Patoc 1 / ATCC 23582 / Paris): aroC, Chorismate synthase (B0SRH8; by sequence model)
- Leptospira biflexa serovar Patoc (strain Patoc 1 / Ames): aroC, Chorismate synthase (B0SHV8; by sequence model)
- Leptospira borgpetersenii serovar Hardjo-bovis (strain JB197): aroC, Chorismate synthase (Q04W40; by sequence model)
- Leptospira borgpetersenii serovar Hardjo-bovis (strain L550): aroC, Chorismate synthase (Q04XD2; by sequence model)
- Leptospira interrogans serogroup Icterohaemorrhagiae serovar Lai (strain 56601): aroC, Chorismate synthase (Q8F9N4; by sequence model)
- Leptospira interrogans serogroup Icterohaemorrhagiae serovar copenhageni (strain Fiocruz L1-130): aroC, Chorismate synthase (Q72W01; by sequence model)
- Leptothrix cholodnii (strain ATCC 51168 / LMG 8142 / SP-6) (Leptothrix discophora (strain SP-6)): aroC, Chorismate synthase (B1XWC5; by sequence model)
- Leuconostoc citreum (strain KM20): aroC, Chorismate synthase (B1MYD0; by sequence model)
- Leuconostoc mesenteroides subsp. mesenteroides (strain ATCC 8293 / DSM 20343 / BCRC 11652 / CCM 1803 / JCM 6124 / NCDO 523 / NBRC 100496 / NCIMB 8023 / NCTC 12954 / NRRL B-1118 / 37Y): aroC, Chorismate synthase (Q03X09; by sequence model)
- Limosilactobacillus fermentum (strain NBRC 3956 / LMG 18251) (Lactobacillus fermentum): aroC, Chorismate synthase (B2GCR2; by sequence model)
- Listeria innocua serovar 6a (strain ATCC BAA-680 / CLIP 11262): aroC, Chorismate synthase (Q92A80; by sequence model)
- Listeria monocytogenes serotype 4a (strain HCC23): aroC, Chorismate synthase (B8DBZ8; by sequence model)
- Listeria monocytogenes serotype 4b (strain CLIP80459): aroC, Chorismate synthase (C1KWM8; by sequence model)
- Listeria monocytogenes serotype 4b (strain F2365): aroC, Chorismate synthase (Q71Y87; by sequence model)
- Listeria monocytogenes serovar 1/2a (strain ATCC BAA-679 / EGD-e): aroC, Chorismate synthase (Q8Y5X5; by sequence model)
- Listeria welshimeri serovar 6b (strain ATCC 35897 / DSM 20650 / CCUG 15529 / CIP 8149 / NCTC 11857 / SLCC 5334 / V8): aroC, Chorismate synthase (A0AK40; by sequence model)
- Lysinibacillus sphaericus (strain C3-41): aroC, Chorismate synthase (B1HTD1; by sequence model)
- Magnetococcus marinus (strain ATCC BAA-1437 / JCM 17883 / MC-1): aroC, Chorismate synthase (A0LDR1; by sequence model)
- Mannheimia succiniciproducens (strain KCTC 0769BP / MBEL55E): aroC, Chorismate synthase (Q65U87; by sequence model)
- Maricaulis maris (strain MCS10) (Caulobacter maris): aroC, Chorismate synthase (Q0ARD9; by sequence model)
- Maridesulfovibrio salexigens (strain ATCC 14822 / DSM 2638 / NCIMB 8403 / VKM B-1763) (Desulfovibrio salexigens): aroC, Chorismate synthase (C6C0I6; by sequence model)
- Marinobacter nauticus (strain ATCC 700491 / DSM 11845 / VT8) (Marinobacter aquaeolei): aroC, Chorismate synthase (A1U0Y3; by sequence model)
- Marinomonas sp. (strain MWYL1): aroC, Chorismate synthase (A6VXI7; by sequence model)
- Mesorhizobium japonicum (strain LMG 29417 / CECT 9101 / MAFF 303099) (Mesorhizobium loti (strain MAFF 303099)): aroC, Chorismate synthase (Q985Z4; by sequence model)
- Metallosphaera sedula (strain ATCC 51363 / DSM 5348 / JCM 9185 / NBRC 15509 / TH2): aroC, Chorismate synthase (A4YHW1; by sequence model)
- Methanobrevibacter smithii (strain ATCC 35061 / DSM 861 / OCM 144 / PS): aroC, Chorismate synthase (A5UNA1; by sequence model)
- Methanocaldococcus jannaschii (strain ATCC 43067 / DSM 2661 / JAL-1 / JCM 10045 / NBRC 100440) (Methanococcus jannaschii): aroC, Chorismate synthase (Q58575; by sequence model)
- Methanocella arvoryzae (strain DSM 22066 / NBRC 105507 / MRE50): aroC, Chorismate synthase (Q0W6Q8; by sequence model)
- Methanococcoides burtonii (strain DSM 6242 / NBRC 107633 / OCM 468 / ACE-M): aroC, Chorismate synthase (Q12X75; by sequence model)
- Methanococcus aeolicus (strain ATCC BAA-1280 / DSM 17508 / OCM 812 / Nankai-3): aroC, Chorismate synthase (A6UUV1; by sequence model)
- Methanococcus maripaludis (strain C5 / ATCC BAA-1333): aroC, Chorismate synthase (A4FWK1; by sequence model)
- Methanococcus maripaludis (strain C7 / ATCC BAA-1331): aroC, Chorismate synthase (A6VGS0; by sequence model)
- Methanococcus maripaludis (strain DSM 14266 / JCM 13030 / NBRC 101832 / S2 / LL): aroC, Chorismate synthase (Q6LXL7; by sequence model)
- Methanococcus vannielii (strain ATCC 35089 / DSM 1224 / JCM 13029 / OCM 148 / SB): aroC, Chorismate synthase (A6UPX8; by sequence model)
- Methanopyrus kandleri (strain AV19 / DSM 6324 / JCM 9639 / NBRC 100938): aroC, Chorismate synthase (Q8TXN1; by sequence model)
- Methanosarcina acetivorans (strain ATCC 35395 / DSM 2834 / JCM 12185 / C2A): aroC, Chorismate synthase (Q8TT87; by sequence model)
- Methanosarcina barkeri (strain Fusaro / DSM 804): aroC, Chorismate synthase (Q46CJ6; by sequence model)
- Methanosarcina mazei (strain ATCC BAA-159 / DSM 3647 / Goe1 / Go1 / JCM 11833 / OCM 88) (Methanosarcina frisia): aroC, Chorismate synthase (Q8PW84; by sequence model)
- Methanosphaera stadtmanae (strain ATCC 43021 / DSM 3091 / JCM 11832 / MCB-3): aroC, Chorismate synthase (Q2NGS6; by sequence model)
- Methanothermobacter thermautotrophicus (strain ATCC 29096 / DSM 1053 / JCM 10044 / NBRC 100330 / Delta H) (Methanobacterium thermoautotrophicum): aroC, Chorismate synthase (O26843; by sequence model)
- Methanothrix thermoacetophila (strain DSM 6194 / JCM 14653 / NBRC 101360 / PT) (Methanosaeta thermophila): aroC, Chorismate synthase (A0B5I7; by sequence model)
- Methylacidiphilum infernorum (isolate V4) (Methylokorus infernorum (strain V4)): aroC, Chorismate synthase (B3DXL0; by sequence model)
- Methylibium petroleiphilum (strain ATCC BAA-1232 / LMG 22953 / PM1): aroC, Chorismate synthase (A2SFP8; by sequence model)
- Methylobacillus flagellatus (strain ATCC 51484 / DSM 6875 / VKM B-1610 / KT): aroC, Chorismate synthase (Q1GZD3; by sequence model)
- Methylobacterium nodulans (strain LMG 21967 / CNCM I-2342 / ORS 2060): aroC, Chorismate synthase (B8IS51; by sequence model)
- Methylobacterium radiotolerans (strain ATCC 27329 / DSM 1819 / JCM 2831 / NBRC 15690 / NCIMB 10815 / 0-1): aroC, Chorismate synthase (B1M325; by sequence model)
- Methylobacterium sp. (strain 4-46): aroC, Chorismate synthase (B0UJB1; by sequence model)
- Methylocella silvestris (strain DSM 15510 / CIP 108128 / LMG 27833 / NCIMB 13906 / BL2): aroC, Chorismate synthase (B8ESC6; by sequence model)
- Methylococcus capsulatus (strain ATCC 33009 / NCIMB 11132 / Bath): aroC, Chorismate synthase (Q60AY5; by sequence model)
- Methylorubrum extorquens (strain CM4 / NCIMB 13688) (Methylobacterium extorquens): aroC, Chorismate synthase (B7KT24; by sequence model)
- Methylorubrum extorquens (strain PA1) (Methylobacterium extorquens): aroC, Chorismate synthase (A9W6U7; by sequence model)
- Methylorubrum populi (strain ATCC BAA-705 / NCIMB 13946 / BJ001) (Methylobacterium populi): aroC, Chorismate synthase (B1ZHL0; by sequence model)
- Micrococcus luteus (strain ATCC 4698 / DSM 20030 / JCM 1464 / CCM 169 / CCUG 5858 / IAM 1056 / NBRC 3333 / NCIMB 9278 / NCTC 2665 / VKM Ac-2230) (Micrococcus lysodeikticus): aroC, Chorismate synthase (C5CCG1; by sequence model)
- Microcystis aeruginosa (strain NIES-843 / IAM M-2473): aroC, Chorismate synthase (B0JWQ2; by sequence model)
- Moorella thermoacetica (strain ATCC 39073 / JCM 9320): aroC, Chorismate synthase (Q2RI73; by sequence model)
- Mycobacterium avium (strain 104): aroC, Chorismate synthase (A0QI61; by sequence model)
- Mycobacterium bovis (strain ATCC BAA-935 / AF2122/97): aroC, Chorismate synthase (P63612; by sequence model)
- Mycobacterium bovis (strain BCG / Pasteur 1173P2): aroC, Chorismate synthase (A1KLN7; by sequence model)
- Mycobacterium bovis (strain BCG / Tokyo 172 / ATCC 35737 / TMC 1019): aroC, Chorismate synthase (C1AF08; by sequence model)
- Mycobacterium leprae (strain Br4923): aroC, Chorismate synthase (B8ZUK0; by sequence model)
- Mycobacterium leprae (strain TN): aroC, Chorismate synthase (Q9CCS6; by sequence model)
- Mycobacterium marinum (strain ATCC BAA-535 / M): aroC, Chorismate synthase (B2HNC6; by sequence model)
- Mycobacterium sp. (strain JLS): aroC, Chorismate synthase (A3PZ50; by sequence model)
- Mycobacterium sp. (strain KMS): aroC, Chorismate synthase (A1UFI9; by sequence model)
- Mycobacterium sp. (strain MCS): aroC, Chorismate synthase (Q1B9H4; by sequence model)
- Mycobacterium tuberculosis (strain ATCC 25177 / H37Ra): aroC, Chorismate synthase (A5U5N9; by sequence model)
- Mycobacterium tuberculosis (strain ATCC 25618 / H37Rv): aroC, Chorismate synthase (P9WPY1; by sequence model)
- Mycobacterium tuberculosis (strain CDC 1551 / Oshkosh): aroC, Chorismate synthase (P9WPY0; by sequence model)
- Mycobacterium ulcerans (strain Agy99): aroC, Chorismate synthase (A0PPH0; by sequence model)
- Mycobacteroides abscessus (strain ATCC 19977 / DSM 44196 / CCUG 20993 / CIP 104536 / JCM 13569 / NCTC 13031 / TMC 1543 / L948) (Mycobacterium abscessus): aroC, Chorismate synthase (B1MCF1; by sequence model)
- Mycolicibacterium paratuberculosis (strain ATCC BAA-968 / K-10) (Mycobacterium paratuberculosis): aroC, Chorismate synthase (Q741J9; by sequence model)
- Mycolicibacterium smegmatis (strain ATCC 700084 / mc(2)155) (Mycobacterium smegmatis): aroC, Chorismate synthase (A0QWQ9; by sequence model)
- Mycolicibacterium vanbaalenii (strain DSM 7251 / JCM 13017 / BCRC 16820 / KCTC 9966 / NRRL B-24157 / PYR-1) (Mycobacterium vanbaalenii): aroC, Chorismate synthase (A1T8F3; by sequence model)
- Neisseria gonorrhoeae (strain ATCC 700825 / FA 1090): aroC, Chorismate synthase (Q5F756; by sequence model)
- Neisseria gonorrhoeae (strain NCCP11945): aroC, Chorismate synthase (B4RN46; by sequence model)
- Neisseria meningitidis serogroup A / serotype 4A (strain DSM 15465 / Z2491): aroC, Chorismate synthase (Q9JT81; by sequence model)
- Neisseria meningitidis serogroup B (strain ATCC BAA-335 / MC58): aroC, Chorismate synthase (Q9JY99; by sequence model)
- Neisseria meningitidis serogroup C (strain 053442): aroC, Chorismate synthase (A9M1Q2; by sequence model)
- Neisseria meningitidis serogroup C / serotype 2a (strain ATCC 700532 / DSM 15464 / FAM18): aroC, Chorismate synthase (A1KV89; by sequence model)
- Nitratidesulfovibrio vulgaris (strain ATCC 29579 / DSM 644 / CCUG 34227 / NCIMB 8303 / VKM B-1760 / Hildenborough) (Desulfovibrio vulgaris): aroC, Chorismate synthase (Q72DN5; by sequence model)
- Nitratidesulfovibrio vulgaris (strain DP4) (Desulfovibrio vulgaris): aroC, Chorismate synthase (A1VF90; by sequence model)
- Nitratidesulfovibrio vulgaris (strain DSM 19637 / Miyazaki F) (Desulfovibrio vulgaris): aroC, Chorismate synthase (B8DRR9; by sequence model)
- Nitratiruptor sp. (strain SB155-2): aroC, Chorismate synthase (A6Q1H1; by sequence model)
- Nitrobacter hamburgensis (strain DSM 10229 / NCIMB 13809 / X14): aroC, Chorismate synthase (Q1QQ46; by sequence model)
- Nitrobacter winogradskyi (strain ATCC 25391 / DSM 10237 / CIP 104748 / NCIMB 11846 / Nb-255): aroC, Chorismate synthase (Q3SUZ5; by sequence model)
- Nitrosococcus oceani (strain ATCC 19707 / BCRC 17464 / JCM 30415 / NCIMB 11848 / C-107): aroC, Chorismate synthase (Q3J713; by sequence model)
- Nitrosomonas europaea (strain ATCC 19718 / CIP 103999 / KCTC 2705 / NBRC 14298): aroC, Chorismate synthase (Q82TK9; by sequence model)
- Nitrosomonas eutropha (strain DSM 101675 / C91 / Nm57): aroC, Chorismate synthase (Q0AEP5; by sequence model)
- Nitrosospira multiformis (strain ATCC 25196 / NCIMB 11849 / C 71): aroC, Chorismate synthase (Q2Y7L8; by sequence model)
- Nocardia farcinica (strain IFM 10152): aroC, Chorismate synthase (Q5YTK8; by sequence model)
- Nocardioides sp. (strain ATCC BAA-499 / JS614): aroC, Chorismate synthase (A1SJD2; by sequence model)
- Nostoc punctiforme (strain ATCC 29133 / PCC 73102): aroC, Chorismate synthase (B2J1W7; by sequence model)
- Nostoc sp. (strain PCC 7120 / SAG 25.82 / UTEX 2576): aroC, Chorismate synthase (Q8YYP9; by sequence model)
- Novosphingobium aromaticivorans (strain ATCC 700278 / DSM 12444 / CCUG 56034 / CIP 105152 / NBRC 16084 / F199): aroC, Chorismate synthase (Q2GCF2; by sequence model)
- Oceanobacillus iheyensis (strain DSM 14371 / CIP 107618 / JCM 11309 / KCTC 3954 / HTE831): aroC, Chorismate synthase (Q8EQB6; by sequence model)
- Oleidesulfovibrio alaskensis (strain ATCC BAA-1058 / DSM 17464 / G20) (Desulfovibrio alaskensis): aroC, Chorismate synthase (Q30XS4; by sequence model)
- Opitutus terrae (strain DSM 11246 / JCM 15787 / PB90-1): aroC, Chorismate synthase (B1ZUM3; by sequence model)
- Paenarthrobacter aurescens (strain TC1): aroC, Chorismate synthase (A1R705; by sequence model)
- Parabacteroides distasonis (strain ATCC 8503 / DSM 20701 / CIP 104284 / JCM 5825 / NCTC 11152): aroC, Chorismate synthase (A6LDP9; by sequence model)
- Paraburkholderia phymatum (strain DSM 17167 / CIP 108236 / LMG 21445 / STM815) (Burkholderia phymatum): aroC, Chorismate synthase (B2JK28; by sequence model)
- Paraburkholderia phytofirmans (strain DSM 17436 / LMG 22146 / PsJN) (Burkholderia phytofirmans): aroC, Chorismate synthase (B2SZH3; by sequence model)
- Paraburkholderia xenovorans (strain LB400): aroC, Chorismate synthase (Q13WE6; by sequence model)
- Paracidovorax citrulli (strain AAC00-1) (Acidovorax citrulli): aroC, Chorismate synthase (A1TRH4; by sequence model)
- Paracoccus denitrificans (strain Pd 1222): aroC, Chorismate synthase (A1BA52; by sequence model)
- Parafrankia sp. (strain EAN1pec): aroC, Chorismate synthase (A8LE02; by sequence model)
- Paramagnetospirillum magneticum (strain ATCC 700264 / AMB-1) (Magnetospirillum magneticum): aroC, Chorismate synthase (Q2W6Y1; by sequence model)
- Parasynechococcus marenigrum (strain WH8102): aroC, Chorismate synthase (Q7U9F0; by sequence model)
- Parvibaculum lavamentivorans (strain DS-1 / DSM 13023 / NCIMB 13966): aroC, Chorismate synthase (A7HR75; by sequence model)
- Pasteurella multocida (strain Pm70): aroC, Chorismate synthase (P57840; by sequence model)
- Pectobacterium atrosepticum (strain SCRI 1043 / ATCC BAA-672) (Erwinia carotovora subsp. atroseptica): aroC, Chorismate synthase (Q6D2M6; by sequence model)
- Pectobacterium carotovorum subsp. carotovorum (strain PC1): aroC, Chorismate synthase (C6DA85; by sequence model)
- Pelagibacter ubique (strain HTCC1062): aroC, Chorismate synthase (Q4FN06; by sequence model)
- Pelobacter propionicus (strain DSM 2379 / NBRC 103807 / OttBd1): aroC, Chorismate synthase (A1AQL6; by sequence model)
- Pelodictyon phaeoclathratiforme (strain DSM 5477 / BU-1): aroC, Chorismate synthase (B4SFH4; by sequence model)
- Pelotomaculum thermopropionicum (strain DSM 13744 / JCM 10971 / SI): aroC, Chorismate synthase (A5D372; by sequence model)
- Phenylobacterium zucineum (strain HLK1): aroC, Chorismate synthase (B4RHV8; by sequence model)
- Phocaeicola vulgatus (strain ATCC 8482 / DSM 1447 / JCM 5826 / CCUG 4940 / NBRC 14291 / NCTC 11154) (Bacteroides vulgatus): aroC, Chorismate synthase (A6L3D0; by sequence model)
- Photobacterium profundum (strain SS9): aroC, Chorismate synthase (Q6LNN4; by sequence model)
- Photorhabdus laumondii subsp. laumondii (strain DSM 15139 / CIP 105565 / TT01) (Photorhabdus luminescens subsp. laumondii): aroC, Chorismate synthase (Q7N299; by sequence model)
- Picosynechococcus sp. (strain ATCC 27264 / PCC 7002 / PR-6) (Agmenellum quadruplicatum): aroC, Chorismate synthase (B1XIM6; by sequence model)
- Polaromonas naphthalenivorans (strain CJ2): aroC, Chorismate synthase (A1VQW9; by sequence model)
- Polaromonas sp. (strain JS666 / ATCC BAA-500): aroC, Chorismate synthase (Q12CG7; by sequence model)
- Polynucleobacter asymbioticus (strain DSM 18221 / CIP 109841 / QLW-P1DMWA-1) (Polynucleobacter necessarius subsp. asymbioticus): aroC, Chorismate synthase (A4SXH9; by sequence model)
- Polynucleobacter necessarius subsp. necessarius (strain STIR1): aroC, Chorismate synthase (B1XUP3; by sequence model)
- Porphyromonas gingivalis (strain ATCC BAA-308 / W83): aroC, Chorismate synthase (Q7MV04; by sequence model)
- Prochlorococcus marinus (strain AS9601): aroC, Chorismate synthase (A2BP22; by sequence model)
- Prochlorococcus marinus (strain MIT 9211): aroC, Chorismate synthase (A9BDJ2; by sequence model)
- Prochlorococcus marinus (strain MIT 9215): aroC, Chorismate synthase (A8G2N2; by sequence model)
- Prochlorococcus marinus (strain MIT 9301): aroC, Chorismate synthase (A3PAU4; by sequence model)
- Prochlorococcus marinus (strain MIT 9303): aroC, Chorismate synthase (A2CCA2; by sequence model)
- Prochlorococcus marinus (strain MIT 9312): aroC, Chorismate synthase (Q31CV7; by sequence model)
- Prochlorococcus marinus (strain MIT 9313): aroC, Chorismate synthase (Q7V4Y9; by sequence model)
- Prochlorococcus marinus (strain MIT 9515): aroC, Chorismate synthase (A2BUK4; by sequence model)
- Prochlorococcus marinus (strain NATL1A): aroC, Chorismate synthase (A2C058; by sequence model)
- Prochlorococcus marinus (strain NATL2A): aroC, Chorismate synthase (Q46HE7; by sequence model)
- Prochlorococcus marinus (strain SARG / CCMP1375 / SS120): aroC, Chorismate synthase (P46894; by sequence model)
- Prochlorococcus marinus subsp. pastoris (strain CCMP1986 / NIES-2087 / MED4): aroC, Chorismate synthase (Q7V364; by sequence model)
- Prosthecochloris aestuarii (strain DSM 271 / SK 413): aroC, Chorismate synthase (B4S930; by sequence model)
- Proteus mirabilis (strain HI4320): aroC, Chorismate synthase (B4EZG9; by sequence model)
- Protochlamydia amoebophila (strain UWE25): aroC, Chorismate synthase (Q6MCU1; by sequence model)
- Pseudarthrobacter chlorophenolicus (strain ATCC 700700 / DSM 12829 / CIP 107037 / JCM 12360 / KCTC 9906 / NCIMB 13794 / A6) (Arthrobacter chlorophenolicus): aroC, Chorismate synthase (B8H8V7; by sequence model)
